Curated chemical-gene interactions, Comparative Toxicogenomics Database
Organism: Canis lupus familiaris

The compound affects the localization of protein:
- SLC6A9 (PMID 19473961)

Interactions in context:
- 2-(2-amino-3-methoxyphenyl)-4H-1-benzopyran-4-one inhibits the reaction [[the compound co-treated with INS protein] results in increased phosphorylation of MAPK1 protein] (PMID 12639917)
- 2-(2-amino-3-methoxyphenyl)-4H-1-benzopyran-4-one inhibits the reaction [[the compound co-treated with INS protein] results in increased phosphorylation of MAPK3 protein] (PMID 12639917)
- [the compound co-treated with INS protein] results in increased phosphorylation of MAPK1 protein (PMID 12639917)
- [the compound co-treated with INS protein] results in increased phosphorylation of MAPK3 protein (PMID 12639917)
- the compound promotes the reaction [Monensin affects the localization of SLC6A9 protein] (PMID 19473961)
- SOD1 protein affects the susceptibility to the compound (PMID 6333936)

Effects on cell and tissue processes:
- the compound results in decreased anoikis, in Kidney, Epithelial Cells, Cell Line (PMID 18392681)
- [the compound co-treated with Calcimycin] results in increased histamine secretion mediated by immunoglobulin, in Mast Cells (PMID 2468293)
- the compound promotes the reaction [Monensin results in increased protein transport], in Kidney, Cell Line (PMID 19473961)
- the compound results in increased protein transport, in Kidney, Cell Line (PMID 19473961)
- the compound results in increased protein ubiquitination, in Kidney, Cell Line (PMID 19473961)

Compound: Tetradecanoylphorbol Acetate (MeSH D013755)
